MNXR176796: RXN-4204.c

Reaction: malonyl-CoA + (-)-Medicocarpin + ATP + H2O = diphosphate + Medicarpin 3-O-glucoside-6'-malonate + CoA + AMP
Mass and charge balanced.
Compounds:
- malonyl-CoA (MNXM1106093; chebi:57384), C24H33N7O19P3S, charge -5, SMILES CC(C)(COP(=O)([O-])OP(=O)([O-])OC[C@H]1O[C@@H](N2C=NC3=C2N=CN=C3N)[C@H](O)[C@@H]1OP(=O)([O-])[O-])[C@@H](O)C(=O)NCCC(=O)NCCSC(=O)CC(=O)[O-]
- (-)-Medicocarpin (MNXM2883; chebi:80390), C22H24O9, charge 0, SMILES COC1=CC2=C(C=C1)[C@@H]1COC3=CC(O[C@@H]4O[C@H](CO)[C@@H](O)[C@H](O)[C@H]4O)=CC=C3[C@@H]1O2
- ATP (MNXM3; chebi:30616), C10H12N5O13P3, charge -4, SMILES NC1=NC=NC2=C1N=CN2[C@@H]1O[C@H](COP(=O)([O-])OP(=O)([O-])OP(=O)([O-])[O-])[C@@H](O)[C@H]1O
- H2O (WATER; mnx:WATER), H2O, charge 0, SMILES [H]O[H]
- diphosphate (MNXM11; chebi:33019), HO7P2, charge -3, SMILES [H]OP(=O)([O-])OP(=O)([O-])[O-]
- Medicarpin 3-O-glucoside-6'-malonate (MNXM5351; chebi:80391), C25H26O12, charge 0, SMILES COC1=CC2=C(C=C1)[C@@H]1COC3=CC(O[C@@H]4O[C@H](COC(=O)CC(=O)O)[C@@H](O)[C@H](O)[C@H]4O)=CC=C3[C@@H]1O2
- CoA (MNXM727276; chebi:57287), C21H32N7O16P3S, charge -4, SMILES CC(C)(COP(=O)([O-])OP(=O)([O-])OC[C@H]1O[C@@H](N2C=NC3=C2N=CN=C3N)[C@H](O)[C@@H]1OP(=O)([O-])[O-])[C@@H](O)C(=O)NCCC(=O)NCCS
- AMP (MNXM728294; chebi:456215), C10H12N5O7P, charge -2, SMILES NC1=NC=NC2=C1N=CN2[C@@H]1O[C@H](COP(=O)([O-])[O-])[C@@H](O)[C@H]1O
EC numbers: 2.3.1.115 (isoflavone-7-O-beta-glucoside 6''-O-malonyltransferase)

The same reaction in each source database:
- ModelSEED rxn23896 (RXN-4204.c): H2O + ATP + Malonyl-CoA + (-)-Medicocarpin = CoA + PPi + AMP + 2 H+ + Medicarpin 3-O-glucoside-6'-malonate
